Drug group: Thiethylperazine
KEGG drug group DG01102

[Class]
- Neuropsychiatric agent
- DG03200  Antipsychotic agent
- DG01905  Phenothiazine antipsychotics

[Members]
- D02354  Thiethylperazine (USAN/INN)
- D01130  Thiethylperazine maleate (JAN/USP)
- D02610  Thiethylperazine malate (JAN)

[Comment]
- ATC code: R06AD03
